Organism: Shigella sonnei (strain Ss046)

Member: Crotonobetainyl-CoA reductase, gene caiA (SSON_0047), UniProt Q3Z5W9, EC 1.3.8.13
  4-(trimethylamino)butanoyl-CoA + oxidized [electron-transfer flavoprotein] + H(+) = crotonobetainyl-CoA + reduced [electron-transfer flavoprotein] [RHEA:51584]
  Cofactors: FAD
  Location: Cytoplasm
  Function: Catalyzes the reduction of crotonobetainyl-CoA to gamma-butyrobetainyl-CoA.
  Evidence for the pathway: by sequence model
Member: Crotonobetaine/carnitine--CoA ligase, gene caiC (SSON_0043), UniProt Q3Z5X2, EC 6.2.1.48
  4-(trimethylamino)butanoate + ATP + CoA = 4-(trimethylamino)butanoyl-CoA + AMP + diphosphate [RHEA:55960]
  crotonobetaine + ATP + CoA = crotonobetainyl-CoA + AMP + diphosphate [RHEA:30079]
  (R)-carnitine + ATP + CoA = (R)-carnitinyl-CoA + AMP + diphosphate [RHEA:28514]
  Evidence for the pathway: by sequence model
Member: Carnitine operon protein CaiE, gene caiE (SSON_0041), UniProt Q3Z5X4
  Function: Overproduction of CaiE stimulates the activity of CaiB and CaiD.
  Evidence for the pathway: by sequence model
Member: L-carnitine/gamma-butyrobetaine antiporter, gene caiT (SSON_0048), UniProt Q3Z5W8
  4-(trimethylamino)butanoate(in) + (R)-carnitine(out) = 4-(trimethylamino)butanoate(out) + (R)-carnitine(in) [RHEA:29427]
  Location: Cell inner membrane; Multi-pass membrane protein
  Evidence for the pathway: by sequence model
Member: Protein FixB, gene fixB (SSON_0050), UniProt Q3Z5W6
  Function: Required for anaerobic carnitine reduction. May bring reductant to CaiA.
  Evidence for the pathway: by sequence model

Pathway: carnitine metabolism (amine and polyamine metabolism) in Shigella sonnei (strain Ss046).
